An enzyme class
Reactions measured:
- beta-D-Glucose 1-phosphate <-> beta-D-Glucose 6-phosphate
- H2O + 4-Nitrophenyl phosphate <-> Phosphate + p-Nitrophenol
- H2O + beta-D-Glucose 1,6-bisphosphate <-> Phosphate + beta-D-Glucose 6-phosphate
- D-Glucose 1-phosphate <-> D-Glucose 6-phosphate
- beta-D-Allose 1-phosphate <-> D-Allose 6-phosphate
- beta-D-Galactose 1-phosphate <-> D-Galactose 6-phosphate
- beta-D-Mannose 1-phosphate <-> D-Mannose 6-phosphate

EC 5.4.2.6, beta-phosphoglucomutase (SABIO-RK enzyme)
Other names: beta-D-glucose 1,6-phosphomutase
Class: Isomerases > Intramolecular transferases (mutases) > Phosphotransferases (phosphomutases)